Ortholog: krueppel-like factor 4
KEGG ortholog K17846
Symbol: KLF4

Pathways
Signaling pathways regulating pluripotency of stem cells (map04550)
Chemical carcinogenesis - receptor activation (map05207)

Diseases
Meningioma (H01556)

Functional classification
KEGG Orthology (KO) > Brite Hierarchies > Protein families: genetic information processing > Transcription factors
Transcription factors > Eukaryotic type > Zinc finger > Cys2His2 SP/KLF family and related proteins

Genes in model organisms
Homo sapiens (human): KLF4
Mus musculus (house mouse): Klf4
Rattus norvegicus (rat): Klf4
Danio rerio (zebrafish): klf4, klf17

References
Suske G et al. Mammalian SP/KLF transcription factors: bring in the family. Genomics 85:551-6 (2005) doi:10.1016/j.ygeno.2005.01.005
Li Y et al. Murine embryonic stem cell differentiation is promoted by SOCS-3 and inhibited by the zinc finger transcription factor Klf4. Blood 105:635-7 (2005) doi:10.1182/blood-2004-07-2681
Yet SF et al. Human EZF, a Kruppel-like zinc finger protein, is expressed in vascular endothelial cells and contains transcriptional activation and repression domains. J Biol Chem 273:1026-31 (1998) PMID:9422764
